# Wnt
Organism: Homo sapiens
Source: NetPath pathway

Members (120):
- AKT1, APC, ARHGEF4, ARRB1, ARRB2, AXIN1, AXIN2, BCL9, BTRC, CCND1, CDC42, CDH1, CDH2, CDK6, CHD7, CHRNA7, CRYBB2, CSNK1A1, CSNK1D, CSNK1E, CSNK2A1, CTBP1, CTBP2, CTNNB1, DAAM1, DAB2, DIXDC1, DKK1, DVL1, DVL2, DVL3, FRAT1, FRAT2, FRZB, FZD1, FZD10, FZD2, FZD3, FZD4, FZD5, FZD6, FZD7, FZD8, FZD9, GCKR, GPC3, GSK3A, GSK3B, ILK, JUN
- JUP, KL, KREMEN1, LEF1, LRP1, LRP5, LRP6, MAP2K4, MAP3K1, MAP3K4, MAP3K7, MAPK1, MAPK3, MAPK8, MARK2, MESD, NFATC2, NHERF1, NLK, PAX2, PI4K2A, PIN1, PIP5K1B, PPARG, PPP1CA, PPP1R1B, PPP2CA, PRKACA, PRKCA, PRKCB, PRKCD, PRKCE, PRKCG, PRKCH, PRKCQ, RAC1, RAF1, RHOA, ROR1, ROR2, RPS6KB2, RSPO1, RSPO2, RSPO3, RYK, SETDB1, SFRP1, SFRP2, SFRP4, SMAD1
- SOX1, SRC, TCF3, TCF4, TCF7L2, WIF1, WNT1, WNT11, WNT2, WNT3, WNT3A, WNT4, WNT5A, WNT5B, WNT6, WNT7A, WNT7B, WNT9A, WNT9B, YES1